Possible Homo sapiens genes, matched automatically to the figure's text: CD86, TLR4, ARG1, CD163, TMEM119, IER2, C9, ATM, SPP1, LPL, EGR3, CST3, CXCL10, IFIT2

Caption: Microglial activation states.The left part shows the activation of microglia after subarachnoid hemorrhage (SAH) (A). M1 (Marker CD16, CD86; iNOS) have been observed to have the proinflammatory effect and M2 (Marker CD206, CD163, Arg1 and MHC class II) have an anti-inflammatory effect by interacting with signal pathway TLR4/MyD88/NF-κB, HMGB1, CX3CL1 &CX3CR1 and JAK-STAT. The right part (B) shows the latest results of single-cell RNA sequencing study on transcriptional states of homeostatic microglia (B1) and activated microglia (B2). Two to three clusters of resting microglia in mice were found and with an expression of homeostatic genes. Healthy human microglia were found to have four clusters: Human Cluster 1 (Hu-C1) to human cluster 4 (Hu-C4). Each microglia sub-state has its own up-regulated gene and some clusters have several similar characteristics. The activated microglia have also been analyzed in a single-cell study. DAM was a subcluster of activated microglia found in Alzheimer's disease mouse model. Specialized Axon Tract-Associated Microglia (ATM) were observed in the developmental mouse brain. IRM is another subtype of activated microglia observed in lysolecithin induced animal model. DAM, ATM and IRM all shared a common transcriptional signature of 12 core genes including Spp1, Lpl, and Apoe. There were also differential gene expressions among them. However, microglia transcription heterogeneity leaves unknown in the SAH state.
Paper: Microglia activation, classification and microglia-mediated neuroinflammatory modulators in subarachnoid hemorrhage. Junfan Chen, et al. Neural Regen Res. 2022 Jul;17(7):1404-1411. PMC8771101, F1
Pathway figure: Microglia activation, classification and microglia-mediated neuroinflammatory modulators in subarachnoid hemorrhage
